Flavonoid biosynthesis in Solanum tuberosum (Potato)

Class: Secondary metabolite biosynthesis

Member: Chalcone synthase 1A, gene CHS1A, UniProt Q41436, EC 2.3.1.74
  (E)-4-coumaroyl-CoA + 3 malonyl-CoA + 3 H(+) = 2',4,4',6'-tetrahydroxychalcone + 3 CO2 + 4 CoA [RHEA:11128]
Member: Chalcone synthase 1B, gene CHS1B, UniProt Q43163, EC 2.3.1.74
  (E)-4-coumaroyl-CoA + 3 malonyl-CoA + 3 H(+) = 2',4,4',6'-tetrahydroxychalcone + 3 CO2 + 4 CoA [RHEA:11128]
  Function: The primary product of this enzyme is 4,2',4',6'-tetrahydroxychalcone (also termed naringenin-chalcone or chalcone) which can under specific conditions spontaneously isomerize into naringenin.
Member: Chalcone synthase 2, gene CHS2, UniProt Q43188, EC 2.3.1.74
  (E)-4-coumaroyl-CoA + 3 malonyl-CoA + 3 H(+) = 2',4,4',6'-tetrahydroxychalcone + 3 CO2 + 4 CoA [RHEA:11128]
Member: Flavonol synthase/flavanone 3-hydroxylase, UniProt Q41452, EC 1.14.11.9, 1.14.20.6
  a (2R,3R)-dihydroflavonol + 2-oxoglutarate + O2 = a flavonol + succinate + CO2 + H2O [RHEA:21088]
  a (2S)-flavan-4-one + 2-oxoglutarate + O2 = a (2R,3R)-dihydroflavonol + succinate + CO2 [RHEA:18621]
  Cofactors: Fe cation, L-ascorbate
  Location: Cytoplasm
